Reaction: H2O + 1-RS-trans-Permethrin <-> 3-Phenoxybenzyl alcohol + 1-R,S-trans-Dichlorochrysanthemic acid (SABIO-RK)

Homo sapiens: carboxylesterase (EC 3.1.1.1).
  H2O + 1-RS-trans-Permethrin => 3-Phenoxybenzyl alcohol + 1-R,S-trans-Dichlorochrysanthemic acid; rate law Michaelis-Menten; recombinant; pH 7.4, 37 °C; Km(1-RS-trans-Permethrin) 8.63e-06 ± 3.53e-06 M, kcat/Km(1-RS-trans-Permethrin) 3267 M^-1 s^-1, kcat 0.02817 ± 0.009667 s^-1, concentration(unknown compound) 0.004 to 0.1 mg/ml, concentration(1-RS-trans-Permethrin) 5e-06 to 0.0001 M
Homo sapiens: carboxylesterase (EC 3.1.1.1), CES1 (P23141). Source: Hydrolytic metabolism of pyrethroids by human and other mammalian carboxylesterases (PMID 16387282).
  1-RS-trans-Permethrin + H2O => 1-R,S-trans-Dichlorochrysanthemic acid + 3-Phenoxybenzyl alcohol; tissue liver; rate law Michaelis-Menten; recombinant; pH 7.4, 37 °C; kcat/Km(1-RS-trans-Permethrin) 2383 M^-1 s^-1, concentration(1-RS-trans-Permethrin) 5e-06 to 0.0001 M, Km(1-RS-trans-Permethrin) 2.377e-05 ± 1.004e-05 M, concentration(unknown compound) 0.004 to 0.1 mg/ml, kcat 0.0565 ± 0.02633 s^-1
Oryctolagus cuniculus: carboxylesterase (EC 3.1.1.1).
  1-RS-trans-Permethrin + H2O => 1-R,S-trans-Dichlorochrysanthemic acid + 3-Phenoxybenzyl alcohol; rate law Michaelis-Menten; recombinant; pH 7.4, 37 °C; concentration(1-RS-trans-Permethrin) 5e-06 to 0.0001 M, concentration(unknown compound) 0.004 to 0.1 mg/ml, Km(1-RS-trans-Permethrin) 1.67e-05 ± 4.88e-06 M, kcat 0.05083 ± 0.028 s^-1, kcat/Km(1-RS-trans-Permethrin) 3050 M^-1 s^-1